OR1J4 (olfactory receptor, family 1, subfamily J, member 4)
Signalling relations curated in SPIKE. Organism: Homo sapiens.

Member of: Olfactory receptors-F1 (family)